EC 6.3.2.8: UDP-N-acetylmuramate--L-alanine ligase (part 2 of 2)

Reaction catalysed:
- UDP-N-acetyl-alpha-D-muramate + L-alanine + ATP = UDP-N-acetyl-alpha-D-muramoyl-L-alanine + ADP + phosphate + H(+)
Other names: alanine-adding enzyme; L-Ala ligase; L-alanine-adding enzyme; MurC synthetase; UDP-acetylmuramyl-L-alanine synthetase; UDP-MurNAc:L-alanine ligase; UDPMurNAc-L-alanine synthetase; UDP-N-acetylmuramoylalanine synthetase; UDP-N-acetylmuramoyl-L-alanine synthetase; UDP-N-acetylmuramyl:L-alanine ligase; uridine 5'-diphosphate-N-acetylmuramyl-L-alanine synthetase; uridine diphosphate N-acetylmuramate:L-alanine ligase; uridine-diphosphate-N-acetylmuramate:L-alanine ligase; uridine diphospho-N-acetylmuramoylalanine synthetase
Comments:
- Involved in the synthesis of a cell-wall peptide.
Class: Ligases (EC 6.-.-.-) > Forming carbon-nitrogen bonds (EC 6.3.-.-) > Acid--amino-acid ligases (peptide synthases) (EC 6.3.2.-)
Rhea reactions: UDP-N-acetyl-alpha-D-muramate + L-alanine + ATP = UDP-N-acetyl-alpha-D-muramoyl-L-alanine + ADP + phosphate + H(+) (RHEA:23372)
Cofactors recorded on its proteins: Mg(2+) (4), Mn(2+) (4)
Pathways recorded on its proteins:
- Cell wall biogenesis; peptidoglycan biosynthesis (679)

- Leuconostoc mesenteroides subsp. mesenteroides (strain ATCC 8293 / DSM 20343 / BCRC 11652 / CCM 1803 / JCM 6124 / NCDO 523 / NBRC 100496 / NCIMB 8023 / NCTC 12954 / NRRL B-1118 / 37Y): murC (Q03YA3)
- Levilactobacillus brevis (strain ATCC 367 / BCRC 12310 / CIP 105137 / JCM 1170 / LMG 11437 / NCIMB 947 / NCTC 947) (Lactobacillus brevis): murC (Q03RJ2)
- Ligilactobacillus salivarius (strain UCC118) (Lactobacillus salivarius): murC (Q1WUP1)
- Limosilactobacillus fermentum (strain NBRC 3956 / LMG 18251) (Lactobacillus fermentum): murC (B2GDC4)
- Limosilactobacillus reuteri (strain DSM 20016) (Lactobacillus reuteri): murC (A5VKY3)
- Listeria innocua serovar 6a (strain ATCC BAA-680 / CLIP 11262): murC (Q92BA4)
- Listeria monocytogenes serotype 4a (strain HCC23): murC (B8DHD7)
- Listeria monocytogenes serotype 4b (strain CLIP80459): murC (C1KVQ2)
- Listeria monocytogenes serotype 4b (strain F2365): murC (Q71Z62)
- Listeria monocytogenes serovar 1/2a (strain ATCC BAA-679 / EGD-e): murC (Q8Y6S8)
- Listeria welshimeri serovar 6b (strain ATCC 35897 / DSM 20650 / CCUG 15529 / CIP 8149 / NCTC 11857 / SLCC 5334 / V8): murC (A0AJ57)
- Lysinibacillus sphaericus (strain C3-41): murC (B1HX90)
- Macrococcoides caseolyticum (strain JCSC5402) (Macrococcus caseolyticus): murC (B9E7F6)
- Magnetococcus marinus (strain ATCC BAA-1437 / JCM 17883 / MC-1): murC (A0L5N0)
- Mannheimia succiniciproducens (strain KCTC 0769BP / MBEL55E): murC (Q65RY7)
- Maricaulis maris (strain MCS10) (Caulobacter maris): murC (Q0AMW8)
- Maridesulfovibrio salexigens (strain ATCC 14822 / DSM 2638 / NCIMB 8403 / VKM B-1763) (Desulfovibrio salexigens): murC (C6BYG5)
- Marinobacter nauticus (strain ATCC 700491 / DSM 11845 / VT8) (Marinobacter aquaeolei): murC (A1U3F7)
- Marinomonas sp. (strain MWYL1): murC (A6VYJ7)
- Mesorhizobium japonicum (strain LMG 29417 / CECT 9101 / MAFF 303099) (Mesorhizobium loti (strain MAFF 303099)): murC (Q98KB4)
- Methylibium petroleiphilum (strain ATCC BAA-1232 / LMG 22953 / PM1): murC (A2SCY6)
- Methylobacillus flagellatus (strain ATCC 51484 / DSM 6875 / VKM B-1610 / KT): murC (Q1GZ02)
- Methylobacterium nodulans (strain LMG 21967 / CNCM I-2342 / ORS 2060): murC (B8IN63)
- Methylobacterium radiotolerans (strain ATCC 27329 / DSM 1819 / JCM 2831 / NBRC 15690 / NCIMB 10815 / 0-1): murC (B1LXZ3)
- Methylobacterium sp. (strain 4-46): murC (B0UFC6)
- Methylocella silvestris (strain DSM 15510 / CIP 108128 / LMG 27833 / NCIMB 13906 / BL2): murC (B8ETM5)
- Methylococcus capsulatus (strain ATCC 33009 / NCIMB 11132 / Bath): murC (Q604V8)
- Methylorubrum extorquens (strain CM4 / NCIMB 13688) (Methylobacterium extorquens): murC (B7KSC2)
- Methylorubrum extorquens (strain PA1) (Methylobacterium extorquens): murC (A9VWV4)
- Methylorubrum populi (strain ATCC BAA-705 / NCIMB 13946 / BJ001) (Methylobacterium populi): murC (B1ZGP5)
- Microcystis aeruginosa (strain NIES-843 / IAM M-2473): murC (B0JHH4)
- Moorella thermoacetica (strain ATCC 39073 / JCM 9320): murC (Q2RK78)
- Mycobacterium avium (strain 104): murC (A0QF53)
- Mycobacterium bovis (strain ATCC BAA-935 / AF2122/97): murC (P65473)
- Mycobacterium bovis (strain BCG / Pasteur 1173P2): murC (A1KKJ5)
- Mycobacterium bovis (strain BCG / Tokyo 172 / ATCC 35737 / TMC 1019): murC (C1AQ68)
- Mycobacterium leprae (strain Br4923): murC (B8ZQQ1)
- Mycobacterium leprae (strain TN): murC (P57994)
- Mycobacterium marinum (strain ATCC BAA-535 / M): murC (B2HGR5)
- Mycobacterium sp. (strain JLS): murC (A3Q1L7)
- Mycobacterium sp. (strain KMS): murC (A1UI53)
- Mycobacterium sp. (strain MCS): murC (Q1B6X2)
- Mycobacterium tuberculosis (strain ATCC 25177 / H37Ra): murC (A5U4H9)
- Mycobacterium tuberculosis (strain ATCC 25618 / H37Rv): murC (P9WJL7)
- Mycobacterium tuberculosis (strain CDC 1551 / Oshkosh): murC (P9WJL6)
- Mycobacterium ulcerans (strain Agy99): murC (A0PTI6)
- Mycobacteroides abscessus (strain ATCC 19977 / DSM 44196 / CCUG 20993 / CIP 104536 / JCM 13569 / NCTC 13031 / TMC 1543 / L948) (Mycobacterium abscessus): murC (B1MP38)
- Mycolicibacterium gilvum (strain PYR-GCK) (Mycobacterium gilvum (strain PYR-GCK)): murC (A4TBE7)
- Mycolicibacterium paratuberculosis (strain ATCC BAA-968 / K-10) (Mycobacterium paratuberculosis): murC (P61681)
- Mycolicibacterium smegmatis (strain ATCC 700084 / mc(2)155) (Mycobacterium smegmatis): murC (A0R015)
- Mycolicibacterium vanbaalenii (strain DSM 7251 / JCM 13017 / BCRC 16820 / KCTC 9966 / NRRL B-24157 / PYR-1) (Mycobacterium vanbaalenii): murC (A1TAW7)
- Myxococcus xanthus (strain DK1622): murC (Q1D0T1)
- Neisseria gonorrhoeae (strain ATCC 700825 / FA 1090): murC (Q5F6L9)
- Neisseria meningitidis serogroup A / serotype 4A (strain DSM 15465 / Z2491): murC (Q9JSZ8)
- Neisseria meningitidis serogroup B (strain ATCC BAA-335 / MC58): murC (Q9K0Y1)
- Neisseria meningitidis serogroup C (strain 053442): murC (A9M2H2)
- Neisseria meningitidis serogroup C / serotype 2a (strain ATCC 700532 / DSM 15464 / FAM18): murC (A1KVL2)
- Nitratidesulfovibrio vulgaris (strain ATCC 29579 / DSM 644 / CCUG 34227 / NCIMB 8303 / VKM B-1760 / Hildenborough) (Desulfovibrio vulgaris): murC (P61678)
- Nitratidesulfovibrio vulgaris (strain DP4) (Desulfovibrio vulgaris): murC (A1VBE9)
- Nitrobacter hamburgensis (strain DSM 10229 / NCIMB 13809 / X14): murC (Q1QNU2)
- Nitrobacter winogradskyi (strain ATCC 25391 / DSM 10237 / CIP 104748 / NCIMB 11846 / Nb-255): murC (Q3STS7)
- Nitrosococcus oceani (strain ATCC 19707 / BCRC 17464 / JCM 30415 / NCIMB 11848 / C-107): murC (Q3J790)
- Nitrosomonas europaea (strain ATCC 19718 / CIP 103999 / KCTC 2705 / NBRC 14298): murC (Q82VS2)
- Nitrosomonas eutropha (strain DSM 101675 / C91 / Nm57): murC (Q0AJE2)
- Nitrosospira multiformis (strain ATCC 25196 / NCIMB 11849 / C 71): murC (Q2Y639)
- Nocardia farcinica (strain IFM 10152): murC (Q5YYX8)
- Nocardioides sp. (strain ATCC BAA-499 / JS614): murC (A1SL79)
- Nostoc punctiforme (strain ATCC 29133 / PCC 73102): murC (B2J717)
- Nostoc sp. (strain PCC 7120 / SAG 25.82 / UTEX 2576): murC (Q8YM75)
- Novosphingobium aromaticivorans (strain ATCC 700278 / DSM 12444 / CCUG 56034 / CIP 105152 / NBRC 16084 / F199): murC (Q2G994)
- Oceanobacillus iheyensis (strain DSM 14371 / CIP 107618 / JCM 11309 / KCTC 3954 / HTE831): murC (Q8EP84)
- Oenococcus oeni (strain ATCC BAA-331 / PSU-1): murC (Q04EI0)
- Oleidesulfovibrio alaskensis (strain ATCC BAA-1058 / DSM 17464 / G20) (Desulfovibrio alaskensis): murC (Q313Q2)
- Orientia tsutsugamushi (strain Boryong) (Rickettsia tsutsugamushi): murC (A5CD22)
- Paenarthrobacter aurescens (strain TC1): murC (A1R5F9)
- Parabacteroides distasonis (strain ATCC 8503 / DSM 20701 / CIP 104284 / JCM 5825 / NCTC 11152): murC (A6LEU2)
- Paraburkholderia phymatum (strain DSM 17167 / CIP 108236 / LMG 21445 / STM815) (Burkholderia phymatum): murC (B2JHF9)
- Paraburkholderia phytofirmans (strain DSM 17436 / LMG 22146 / PsJN) (Burkholderia phytofirmans): murC (B2SYX4)
- Paraburkholderia xenovorans (strain LB400): murC (Q13TZ3)
- Paracidovorax citrulli (strain AAC00-1) (Acidovorax citrulli): murC (A1TKD2)
- Paracoccus denitrificans (strain Pd 1222): murC (A1BAL4)
- Paramagnetospirillum magneticum (strain ATCC 700264 / AMB-1) (Magnetospirillum magneticum): murC (Q2W0H2)
- Parasynechococcus marenigrum (strain WH8102): murC (Q7UA71)
- Parvibaculum lavamentivorans (strain DS-1 / DSM 13023 / NCIMB 13966): murC (A7HVU8)
- Pasteurella multocida (strain Pm70): murC (P57818)
- Pectobacterium atrosepticum (strain SCRI 1043 / ATCC BAA-672) (Erwinia carotovora subsp. atroseptica): murC (Q6D0I4)
- Pectobacterium carotovorum subsp. carotovorum (strain PC1): murC (C6DEU2)
- Pediococcus pentosaceus (strain ATCC 25745 / CCUG 21536 / LMG 10740 / 183-1w): murC (Q03GC5)
- Pelagibacter ubique (strain HTCC1062): murC (Q4FPK6)
- Pelobacter propionicus (strain DSM 2379 / NBRC 103807 / OttBd1): murC (A1AU60)
- Pelodictyon phaeoclathratiforme (strain DSM 5477 / BU-1): murC (B4SH48)
- Pelotomaculum thermopropionicum (strain DSM 13744 / JCM 10971 / SI): murC (A5D144)
- Persephonella marina (strain DSM 14350 / EX-H1): murC (C0QPY2)
- Phenylobacterium zucineum (strain HLK1): murC (B4RFG2)
- Phocaeicola vulgatus (strain ATCC 8482 / DSM 1447 / JCM 5826 / CCUG 4940 / NBRC 14291 / NCTC 11154) (Bacteroides vulgatus): murC (A6L070)
- Photobacterium profundum (strain SS9): murC (Q6LMF7)
- Photorhabdus laumondii subsp. laumondii (strain DSM 15139 / CIP 105565 / TT01) (Photorhabdus luminescens subsp. laumondii): murC (Q7N148)
- Polaromonas naphthalenivorans (strain CJ2): murC (A1VST5)
- Polaromonas sp. (strain JS666 / ATCC BAA-500): murC (Q12EL4)
- Polynucleobacter asymbioticus (strain DSM 18221 / CIP 109841 / QLW-P1DMWA-1) (Polynucleobacter necessarius subsp. asymbioticus): murC (A4SV75)
- Polynucleobacter necessarius subsp. necessarius (strain STIR1): murC (B1XT10)
- Porphyromonas gingivalis (strain ATCC 33277 / DSM 20709 / CIP 103683 / JCM 12257 / NCTC 11834 / 2561): murC (B2RIF2)
- Porphyromonas gingivalis (strain ATCC BAA-308 / W83): murC (Q51831)
- Prochlorococcus marinus (strain MIT 9303): murC (A2C5M3)
- Prochlorococcus marinus (strain MIT 9313): murC (Q7V9C3)
- Prochlorococcus marinus (strain NATL1A): murC (A2BZC5)
- Prochlorococcus marinus (strain NATL2A): murC (Q46I40)
- Prochlorococcus marinus (strain SARG / CCMP1375 / SS120): murC (Q7VEJ1)
- Prochlorococcus marinus subsp. pastoris (strain CCMP1986 / NIES-2087 / MED4): murC (Q7V3P8)
- Prosthecochloris aestuarii (strain DSM 271 / SK 413): murC (B4S6Q8)
- Proteus mirabilis (strain HI4320): murC (B4F110)
- Protochlamydia amoebophila (strain UWE25): murC (Q6MBS8)
- Pseudoalteromonas atlantica (strain T6c / ATCC BAA-1087): murC (Q15Q18)
- Pseudoalteromonas translucida (strain TAC 125): murC (Q3IFY1)
- Pseudomonas aeruginosa (strain ATCC 15692 / DSM 22644 / CIP 104116 / JCM 14847 / LMG 12228 / 1C / PRS 101 / PAO1): murC (Q9HW02)
- Pseudomonas aeruginosa (strain LESB58): murC (B7UZI9)
- Pseudomonas aeruginosa (strain UCBPP-PA14): murC (Q02H29)
- Pseudomonas entomophila (strain DSM 28517 / CCUG 61470 / CECT 7985 / L48): murC (Q1I5B9)
- Pseudomonas fluorescens (strain ATCC BAA-477 / NRRL B-23932 / Pf-5): murC (Q4K6J4)
- Pseudomonas fluorescens (strain Pf0-1): murC (Q3K745)
- Pseudomonas fluorescens (strain SBW25): murC (C3KCT1)
- Pseudomonas paraeruginosa (strain DSM 24068 / PA7) (Pseudomonas aeruginosa (strain PA7)): murC (A6VB84)
- Pseudomonas putida (strain ATCC 47054 / DSM 6125 / CFBP 8728 / NCIMB 11950 / KT2440): murC (Q88N75)
- Pseudomonas putida (strain ATCC 700007 / DSM 6899 / JCM 31910 / BCRC 17059 / LMG 24140 / F1): murC (A5W8P9)
- Pseudomonas putida (strain GB-1): murC (B0KFS5)
- Pseudomonas putida (strain W619): murC (B1J3L3)
- Pseudomonas savastanoi pv. phaseolicola (strain 1448A / Race 6) (Pseudomonas syringae pv. phaseolicola (strain 1448A / Race 6)): murC (Q48EF9)
- Pseudomonas syringae pv. syringae (strain B728a): murC (Q4ZNZ1)
- Pseudomonas syringae pv. tomato (strain ATCC BAA-871 / DC3000): murC (Q87WY6)
- Pseudothermotoga lettingae (strain ATCC BAA-301 / DSM 14385 / NBRC 107922 / TMO) (Thermotoga lettingae): murC (A8F4X2)
- Psychrobacter arcticus (strain DSM 17307 / VKM B-2377 / 273-4): murC (Q4FQW0)
- Psychrobacter cryohalolentis (strain ATCC BAA-1226 / DSM 17306 / VKM B-2378 / K5): murC (Q1Q945)
- Psychrobacter sp. (strain PRwf-1): murC (A5WCT9)
- Psychromonas ingrahamii (strain DSM 17664 / CCUG 51855 / 37): murC (A1SU20)
- Ralstonia nicotianae (strain ATCC BAA-1114 / GMI1000) (Ralstonia solanacearum): murC (Q8XVI8)
- Ralstonia pickettii (strain 12J): murC (B2UCX6)
- Renibacterium salmoninarum (strain ATCC 33209 / DSM 20767 / JCM 11484 / NBRC 15589 / NCIMB 2235): murC (A9WRD7)
- Rhizobium etli (strain ATCC 51251 / DSM 11541 / JCM 21823 / NBRC 15573 / CFN 42): murC (Q2K6C2)
- Rhizobium johnstonii (strain DSM 114642 / LMG 32736 / 3841) (Rhizobium leguminosarum bv. viciae): murC (Q1ME34)
- Rhizobium meliloti (strain 1021) (Ensifer meliloti) (Sinorhizobium meliloti): murC (Q92NM0)
- Rhizorhabdus wittichii (strain DSM 6014 / CCUG 31198 / JCM 15750 / NBRC 105917 / EY 4224 / RW1) (Sphingomonas wittichii): murC (A5VDC5)
- Rhodococcus erythropolis (strain PR4 / NBRC 100887): murC (C1A0X4)
- Rhodococcus jostii (strain RHA1): murC (Q0SHS2)
- Rhodococcus opacus (strain B4): murC (C1AU54)
- Rhodopseudomonas palustris (strain ATCC BAA-98 / CGA009): murC (P61682)
- Rhodopseudomonas palustris (strain BisA53): murC (Q07PT2)
- Rhodopseudomonas palustris (strain BisB18): murC (Q211T9)
- Rhodopseudomonas palustris (strain BisB5): murC (Q133X2)
- Rhodopseudomonas palustris (strain HaA2): murC (Q2IYK6)
- Rhodopseudomonas palustris (strain TIE-1): murC (B3QFN0)
- Rhodospirillum centenum (strain ATCC 51521 / SW): murC (B6IRG1)
- Rhodospirillum rubrum (strain ATCC 11170 / ATH 1.1.1 / DSM 467 / LMG 4362 / NCIMB 8255 / S1): murC (Q2RVU5)
- Rickettsia africae (strain ESF-5): murC (C3PMU4)
- Rickettsia akari (strain Hartford): murC (A8GMP6)
- Rickettsia bellii (strain OSU 85-389): murC (A8GW94)
- Rickettsia bellii (strain RML369-C): murC (Q1RHX0)
- Rickettsia canadensis (strain McKiel): murC (A8EXZ6)
- Rickettsia conorii (strain ATCC VR-613 / Malish 7): murC (Q92IT9)
- Rickettsia felis (strain ATCC VR-1525 / URRWXCal2) (Rickettsia azadi): murC (Q4UKN9)
- Rickettsia massiliae (strain Mtu5): murC (A8F108)
- Rickettsia peacockii (strain Rustic): murC (C4K124)
- Rickettsia prowazekii (strain Madrid E): murC (Q9ZDS8)
- Rickettsia rickettsii (strain Iowa): murC (B0BWS0)
- Rickettsia rickettsii (strain Sheila Smith): murC (A8GRB9)
- Rickettsia typhi (strain ATCC VR-144 / Wilmington): murC (Q68XC2)
- Roseiflexus castenholzii (strain DSM 13941 / HLO8): murC (A7NI92)
- Roseiflexus sp. (strain RS-1): murC (A5UZT9)
- Roseobacter denitrificans (strain ATCC 33942 / OCh 114) (Erythrobacter sp. (strain OCh 114)) (Roseobacter denitrificans): murC (Q163J1)
- Rubrobacter xylanophilus (strain DSM 9941 / JCM 11954 / NBRC 16129 / PRD-1): murC (Q1AVX4)
- Ruegeria pomeroyi (strain ATCC 700808 / DSM 15171 / DSS-3) (Silicibacter pomeroyi): murC (Q5LU62)
- Ruegeria sp. (strain TM1040) (Silicibacter sp.): murC (Q1GIV0)
- Ruthia magnifica subsp. Calyptogena magnifica: murC (A1AX27)
- Saccharophagus degradans (strain 2-40 / ATCC 43961 / DSM 17024): murC (Q21MG8)
- Saccharopolyspora erythraea (strain ATCC 11635 / DSM 40517 / JCM 4748 / NBRC 13426 / NCIMB 8594 / NRRL 2338): murC (A4FLV9)
- Salinibacter ruber (strain DSM 13855 / M31): murC (Q2S527)
- Salinispora arenicola (strain CNS-205): murC (A8LX80)
- Salinispora tropica (strain ATCC BAA-916 / DSM 44818 / JCM 13857 / NBRC 105044 / CNB-440): murC (A4X9R5)
- Salmonella agona (strain SL483): murC (B5F7W5)
- Salmonella arizonae (strain ATCC BAA-731 / CDC346-86 / RSK2980): murC (A9MQC1)
- Salmonella choleraesuis (strain SC-B67): murC (Q57TC9)
- Salmonella dublin (strain CT_02021853): murC (B5FI73)
- Salmonella enteritidis PT4 (strain P125109): murC (B5R2M5)
- Salmonella gallinarum (strain 287/91 / NCTC 13346): murC (B5RH65)
- Salmonella heidelberg (strain SL476): murC (B4TJ88)
- Salmonella newport (strain SL254): murC (B4SU51)
- Salmonella paratyphi A (strain AKU_12601): murC (B5BLC3)
- Salmonella paratyphi A (strain ATCC 9150 / SARB42): murC (Q5PDC7)
- Salmonella paratyphi B (strain ATCC BAA-1250 / SPB7): murC (A9MZM0)
- Salmonella paratyphi C (strain RKS4594): murC (C0Q5I7)
- Salmonella schwarzengrund (strain CVM19633): murC (B4TXH9)
- Salmonella typhi: murC (Q8Z9G8)
- Salmonella typhimurium (strain LT2 / SGSC1412 / ATCC 700720): murC (Q8ZRU2)
- Serratia proteamaculans (strain 568): murC (A8G9S8)
- Shewanella amazonensis (strain ATCC BAA-1098 / SB2B): murC (A1S2G0)
- Shewanella baltica (strain OS155 / ATCC BAA-1091): murC (A3CZM2)
- Shewanella baltica (strain OS185): murC (A6WID2)
- Shewanella baltica (strain OS195): murC (A9KY30)
- Shewanella baltica (strain OS223): murC (B8E699)
- Shewanella denitrificans (strain OS217 / ATCC BAA-1090 / DSM 15013): murC (Q12SC5)
- Shewanella frigidimarina (strain NCIMB 400): murC (Q07WI6)
- Shewanella halifaxensis (strain HAW-EB4): murC (B0TQN8)
- Shewanella loihica (strain ATCC BAA-1088 / PV-4): murC (A3QIM0)
- Shewanella oneidensis (strain ATCC 700550 / JCM 31522 / CIP 106686 / LMG 19005 / NCIMB 14063 / MR-1): murC (Q8E9P8)
- Shewanella pealeana (strain ATCC 700345 / ANG-SQ1): murC (A8H983)
- Shewanella piezotolerans (strain WP3 / JCM 13877): murC (B8CNL2)
- Shewanella putrefaciens (strain CN-32 / ATCC BAA-453): murC (A4Y2N7)
- Shewanella sediminis (strain HAW-EB3): murC (A8FQA1)
- Shewanella sp. (strain ANA-3): murC (A0L1P1)
- Shewanella sp. (strain MR-4): murC (Q0HE84)
- Shewanella sp. (strain MR-7): murC (Q0HZR5)
- Shewanella sp. (strain W3-18-1): murC (A1REZ7)
- Shewanella violacea (strain JCM 10179 / CIP 106290 / LMG 19151 / DSS12): murC (Q9F1M9)
- Shewanella woodyi (strain ATCC 51908 / MS32): murC (B1KKX6)
- Shigella boydii serotype 18 (strain CDC 3083-94 / BS512): murC (B2U296)
- Shigella boydii serotype 4 (strain Sb227): murC (Q326E4)
- Shigella dysenteriae serotype 1 (strain Sd197): murC (Q32K01)
- Shigella flexneri: murC (Q83MF8)
- Shigella flexneri serotype 5b (strain 8401): murC (Q0T8A6)
- Shigella sonnei (strain Ss046): murC (Q3Z5R8)
- Shouchella clausii (strain KSM-K16) (Alkalihalobacillus clausii): murC (Q5WEA8)
- Sinorhizobium fredii (strain NBRC 101917 / NGR234): murC (C3MEM8)
- Sinorhizobium medicae (strain WSM419) (Ensifer medicae): murC (A6UB84)
- Sodalis glossinidius (strain morsitans): murC (Q2NVV0)
- Solibacter usitatus (strain Ellin6076): murC (Q01Q49)
- Solidesulfovibrio magneticus (strain ATCC 700980 / DSM 13731 / RS-1) (Desulfovibrio magneticus): murC (C4XK68)
- Sorangium cellulosum (strain So ce56) (Polyangium cellulosum (strain So ce56)): murC (A9FI59)
- Sphingopyxis alaskensis (strain DSM 13593 / LMG 18877 / RB2256) (Sphingomonas alaskensis): murC (Q1GRY0)
- Staphylococcus aureus: murC (O31211)
- Staphylococcus aureus (strain COL): murC (Q5HF34)
- Staphylococcus aureus (strain JH1): murC (A6U2K6)
- Staphylococcus aureus (strain JH9): murC (A5ITR2)
- Staphylococcus aureus (strain MRSA252): murC (Q6GFW8)
- Staphylococcus aureus (strain MSSA476): murC (Q6G8I7)
- Staphylococcus aureus (strain MW2): murC (P65476)
- Staphylococcus aureus (strain Mu3 / ATCC 700698): murC (A7X3H5)
- Staphylococcus aureus (strain Mu50 / ATCC 700699): murC (P65474)
- Staphylococcus aureus (strain N315): murC (P65475)
- Staphylococcus aureus (strain NCTC 8325 / PS 47): murC (Q2FXJ0)
- Staphylococcus aureus (strain Newman): murC (A6QHS3)
- Staphylococcus aureus (strain USA300 / TCH1516): murC (A8Z4G7)
- Staphylococcus aureus (strain USA300): murC (Q2FFZ8)
- Staphylococcus carnosus (strain TM300): murC (B9DN57)
- Staphylococcus epidermidis (strain ATCC 12228 / FDA PCI 1200): murC (Q8CS47)
- Staphylococcus epidermidis (strain ATCC 35984 / DSM 28319 / BCRC 17069 / CCUG 31568 / BM 3577 / RP62A): murC (Q5HNG9)
- Staphylococcus haemolyticus (strain JCSC1435): murC (Q4L784)
- Staphylococcus saprophyticus subsp. saprophyticus (strain ATCC 15305 / DSM 20229 / NCIMB 8711 / NCTC 7292 / S-41): murC (Q49YH1)
- Stenotrophomonas maltophilia (strain K279a): murC (B2FNN8)
- Stenotrophomonas maltophilia (strain R551-3): murC (B4SJX6)
- Streptococcus agalactiae serotype III (strain NEM316): murC (Q8E3U2)
- Streptococcus agalactiae serotype Ia (strain ATCC 27591 / A909 / CDC SS700): murC (Q3JZS0)
- Streptococcus agalactiae serotype V (strain ATCC BAA-611 / 2603 V/R): murC (Q8DY77)
- Streptococcus equi subsp. equi (strain 4047): murC (C0M809)
- Streptococcus equi subsp. zooepidemicus (strain H70): murC (C0MGF5)
- Streptococcus equi subsp. zooepidemicus (strain MGCS10565): murC (B4U4S2)
- Streptococcus gordonii (strain Challis / ATCC 35105 / BCRC 15272 / CH1 / DL1 / V288): murC (A8AVM1)
- Streptococcus mutans serotype c (strain ATCC 700610 / UA159): murC (Q8DSP4)
- Streptococcus pneumoniae (strain 70585): murC (C1C8B2)
- Streptococcus pneumoniae (strain ATCC 700669 / Spain 23F-1): murC (B8ZLC2)
- Streptococcus pneumoniae (strain ATCC BAA-255 / R6): murC (Q8DP40)
- Streptococcus pneumoniae (strain CGSP14): murC (B2IQY8)
- Streptococcus pneumoniae (strain Hungary19A-6): murC (B1ICU3)
- Streptococcus pneumoniae (strain JJA): murC (C1CFA5)
- Streptococcus pneumoniae (strain P1031): murC (C1CLL9)
- Streptococcus pneumoniae (strain Taiwan19F-14): murC (C1CSE1)
- Streptococcus pneumoniae serotype 19F (strain G54): murC (B5E685)
- Streptococcus pneumoniae serotype 2 (strain D39 / NCTC 7466): murC (Q04HS5)
- Streptococcus pneumoniae serotype 4 (strain ATCC BAA-334 / TIGR4): murC (Q97PS8)
- Streptococcus pyogenes serotype M1: murC (Q9A1C7)
- Streptococcus pyogenes serotype M12 (strain MGAS2096): murC (Q1JDE8)
- Streptococcus pyogenes serotype M12 (strain MGAS9429): murC (Q1JNC1)
- Streptococcus pyogenes serotype M18 (strain MGAS8232): murC (Q8P2E1)
- Streptococcus pyogenes serotype M2 (strain MGAS10270): murC (Q1JIH1)
- Streptococcus pyogenes serotype M28 (strain MGAS6180): murC (Q48V60)
- Streptococcus pyogenes serotype M3 (strain ATCC BAA-595 / MGAS315): murC (P0DC50)
- Streptococcus pyogenes serotype M3 (strain SSI-1): murC (P0DC51)
- Streptococcus pyogenes serotype M4 (strain MGAS10750): murC (Q1J8C6)
- Streptococcus pyogenes serotype M49 (strain NZ131): murC (B5XJW3)
- Streptococcus pyogenes serotype M5 (strain Manfredo): murC (A2RGA7)
- Streptococcus pyogenes serotype M6 (strain ATCC BAA-946 / MGAS10394): murC (Q5XDR0)
- Streptococcus sanguinis (strain SK36): murC (A3CPS7)
- Streptococcus suis (strain 05ZYH33): murC (A4VX47)
- Streptococcus suis (strain 98HAH33): murC (A4W3F1)
- Streptococcus thermophilus (strain ATCC BAA-250 / LMG 18311): murC (Q5M641)
- Streptococcus thermophilus (strain ATCC BAA-491 / LMD-9): murC (Q03MH6)
- Streptococcus thermophilus (strain CNRZ 1066): murC (Q5M1J9)
- Streptomyces avermitilis (strain ATCC 31267 / DSM 46492 / JCM 5070 / NBRC 14893 / NCIMB 12804 / NRRL 8165 / MA-4680): murC (Q82L07)
- Streptomyces coelicolor (strain ATCC BAA-471 / A3(2) / M145): murC (Q9X827)
- Streptomyces griseus subsp. griseus (strain JCM 4626 / CBS 651.72 / NBRC 13350 / KCC S-0626 / ISP 5235): murC (B1VWF9)
- Stutzerimonas stutzeri (strain A1501) (Pseudomonas stutzeri): murC (A4VIH9)
- Sulfurihydrogenibium sp. (strain YO3AOP1): murC (B2VA52)
- Symbiobacterium thermophilum (strain DSM 24528 / JCM 14929 / IAM 14863 / T): murC (Q67K97)
- Synechococcus elongatus (strain ATCC 33912 / PCC 7942 / FACHB-805) (Anacystis nidulans R2): murC (P95836)
- Synechococcus sp. (strain ATCC 27144 / PCC 6301 / SAUG 1402/1) (Anacystis nidulans): murC (Q5MZI0)
- Synechococcus sp. (strain CC9311): murC (Q0IE55)
- Synechococcus sp. (strain CC9605): murC (Q3ANM4)
- Synechococcus sp. (strain CC9902): murC (Q3B0X8)
- Synechococcus sp. (strain JA-2-3B'a(2-13)) (Cyanobacteria bacterium Yellowstone B-Prime): murC (Q2JL88)
- Synechococcus sp. (strain JA-3-3Ab) (Cyanobacteria bacterium Yellowstone A-Prime): murC (Q2JTH3)
- Synechococcus sp. (strain RCC307): murC (A5GPX1)
- Synechococcus sp. (strain WH7803): murC (A5GHN9)
- Synechocystis sp. (strain ATCC 27184 / PCC 6803 / Kazusa): murC (P74528)
- Syntrophobacter fumaroxidans (strain DSM 10017 / MPOB): murC (A0LNY9)
- Syntrophomonas wolfei subsp. wolfei (strain DSM 2245B / Goettingen): murC (Q0AYQ7)
- Syntrophotalea carbinolica (strain DSM 2380 / NBRC 103641 / GraBd1) (Pelobacter carbinolicus): murC (Q3A2G7)
- Syntrophus aciditrophicus (strain SB): murC (Q2LR47)
- Teredinibacter turnerae (strain ATCC 39867 / T7901): murC (C5BP33)
- Thermobifida fusca (strain YX): murC (Q47QW8)
- Thermosynechococcus vestitus (strain NIES-2133 / IAM M-273 / BP-1): murC (Q8DLV5)
- Thermotoga maritima (strain ATCC 43589 / DSM 3109 / JCM 10099 / NBRC 100826 / MSB8): murC (Q9WY73)
- Thermotoga neapolitana (strain ATCC 49049 / DSM 4359 / NBRC 107923 / NS-E): murC (B9K6P8)
- Thermotoga petrophila (strain ATCC BAA-488 / DSM 13995 / JCM 10881 / RKU-1): murC (A5IKJ0)
- Thermotoga sp. (strain RQ2): murC (B1L9S2)
- Thiobacillus denitrificans (strain ATCC 25259 / T1): murC (Q3SMH2)
- Tolumonas auensis (strain DSM 9187 / NBRC 110442 / TA 4): murC (C4LA26)
- Treponema pallidum (strain DSM 117211 / Nichols): murC (O83361)
- Treponema pallidum subsp. pallidum (strain SS14): murC (B2S2T8)
- Trichlorobacter lovleyi (strain ATCC BAA-1151 / DSM 17278 / SZ) (Geobacter lovleyi): murC (B3E3Y1)
- Trichodesmium erythraeum (strain IMS101): murC (Q10XH7)
- Trichormus variabilis (strain ATCC 29413 / PCC 7937) (Anabaena variabilis): murC (Q3MAP8)
- Variovorax paradoxus (strain S110): murC (C5CNF5)
- Verminephrobacter eiseniae (strain EF01-2): murC (A1WRL2)
- Vesicomyosocius okutanii subsp. Calyptogena okutanii (strain HA): murC (A5CW53)
- Vibrio atlanticus (strain LGP32) (Vibrio splendidus (strain Mel32)): murC (B7VJ04)
- Vibrio campbellii (strain ATCC BAA-1116): murC (A7MXR2)
- Vibrio cholerae serotype O1 (strain ATCC 39315 / El Tor Inaba N16961): murC (Q9KPG8)
- Vibrio cholerae serotype O1 (strain ATCC 39541 / Classical Ogawa 395 / O395): murC (A5F5M8)
- Vibrio parahaemolyticus serotype O3:K6 (strain RIMD 2210633): murC (Q87SG3)
- Vibrio vulnificus (strain CMCP6): murC (Q8DEL1)
- Vibrio vulnificus (strain YJ016): murC (Q7MNV0)
- Wigglesworthia glossinidia brevipalpis: murC (Q8D2Z7)
- Wolbachia pipientis wMel: murC (P61683)
- Wolbachia sp. subsp. Brugia malayi (strain TRS): murC (Q5GTG5)
- Wolbachia sp. subsp. Drosophila simulans (strain wRi): murC (C0R5N3)
- Xanthobacter versatilis: murC (A7IEJ8)
- Xanthomonas campestris pv. campestris (strain 8004): murC (Q4UQX1)
- Xanthomonas campestris pv. campestris (strain ATCC 33913 / DSM 3586 / NCPPB 528 / LMG 568 / P 25): murC (Q8PCJ9)
- Xanthomonas campestris pv. campestris (strain B100): murC (B0RVA4)
- Xanthomonas citri pv. citri (strain 306): murC (Q8PPA7)
- Xanthomonas euvesicatoria pv. vesicatoria (strain 85-10) (Xanthomonas campestris pv. vesicatoria): murC (Q3BXF1)
- Xanthomonas oryzae pv. oryzae (strain KACC10331 / KXO85): murC (Q5GW42)
- Xanthomonas oryzae pv. oryzae (strain MAFF 311018): murC (Q2NZB9)
- Xanthomonas oryzae pv. oryzae (strain PXO99A): murC (B2SNZ4)
- Xylella fastidiosa (strain 9a5c): murC (Q9PF80)
- Xylella fastidiosa (strain M12): murC (B0U4Z6)
- Xylella fastidiosa (strain M23): murC (B2I9B2)
- Xylella fastidiosa (strain Temecula1 / ATCC 700964): murC (Q87AG0)
- Yersinia enterocolitica serotype O:8 / biotype 1B (strain NCTC 13174 / 8081): murC (A1JJJ4)
- Yersinia pestis: murC (Q8ZIE8)
- Yersinia pestis (strain Pestoides F): murC (A4TQ82)
- Yersinia pestis bv. Antiqua (strain Antiqua): murC (Q1C215)
- Yersinia pestis bv. Antiqua (strain Nepal516): murC (Q1CMM6)
- Yersinia pseudotuberculosis serotype I (strain IP32953): murC (Q66EK4)
- Yersinia pseudotuberculosis serotype O:1b (strain IP 31758): murC (A7FM65)
- Zymomonas mobilis subsp. mobilis (strain ATCC 31821 / ZM4 / CP4): murC (Q9RNM7)
